SDCBP2: pathway-derived functional interactions
Reactome functional interaction network. Organism: Homo sapiens.

SDCBP2 is acted on by [expression control] FOS, JUN.